EC 1.1.1.184: carbonyl reductase (NADPH) (BRENDA) (part 2 of 14)

Protein (continued):
- ytbE (E3W861) (putative); Bacillus sp. (in: Bacteria), Bacillus sp. (in: Bacteria) ECU0013 [Ni 2011]

Reaction and mechanism:
- R-CHOH-R' + NADP+ = R-CO-R' + NADPH + H+ (mechanism); Cavia porcellus, Homo sapiens [Matsuura 1988, Bohren 1987b]
- R-CHOH-R' + NADP+ = R-CO-R' + NADPH + H+ (molecular modeling and enzyme-substrate docking studies, reaction mechanism with anthracyclin substrates); Homo sapiens [Slupe 2005]
- R-CHOH-R' + NADP+ = R-CO-R' + NADPH + H+ (ordered bi bi mechanism, in which NADPH binds first and NADP+ leaves last); Oryctolagus cuniculus [Imamura 2003]
- R-CHOH-R' + NADP+ = R-CO-R' + NADPH + H+ (stereoselective enzyme, reaction mechanism and substrate binding model, formation of a hydrophobic channel induced by NADPH binding); Sporidiobolus salmonicolor [Kamitori 2005]
- R-CHOH-R' + NADP+ = R-CO-R' + NADPH + H+ (stereospecifc reaction mechanism); Drosophila melanogaster [Sgraja 2004]
- R-CHOH-R' + NADP+ = R-CO-R' + NADPH + H+ (substrate specificity, enantioselectivity, and enzyme-substrate docking studies, Ser133 and Tyr177 are important); Sporidiobolus salmonicolor [Zhu 2006b, Zhu 2006c]

Natural substrates and products:
- sniffer prevents age-dependent and oxidative stress-induced neurodegeneration in Drosophila melanogaster, formation of 4-hydroxyalkenals due to lipoprotein oxidation, and is shown to drive macrophage uptake and sub-intimal accumulation of oxidized lipids and lesion progression; Drosophila melanogaster [Maser 2006a]
- the enzyme interconvertes 11-oxo-glucocorticoids to their 11-hydroxy metabolites, reaction of EC 1.1.1.146, but is also active as carbonyl reductase, EC 1.1.1.184, in detoxification of xenobiotic carbonyl compounds reducing them to alcohols that are easier to conjugate and eliminate; Homo sapiens [Maser 2006b]
- the enzyme is responsible for detoxifcation of reactive aldehydes, CR has a potential physiological role for neuroprotection in humans and represents a signifcant pathway for the detoxifcation of reactive aldehydes derived from lipid peroxidation, CR is essential for neuronal cell survival and to confer protection against oxidative stress-induced brain degeneration, overview; Homo sapiens [Maser 2006a]
- the enzyme metabolizes prostaglandins, steroids, quinines, and anthracycline antibiotics, enzyme expression is inversely associated with tumor progression and angiogenesis; Homo sapiens [Takenaka 2005]
- the enzyme plays a role in superoxide formation through redox cycling of 9,10-phenanthrenequinone and, to a lesser extent, of adrenochrome in pig heart; Sus scrofa [Oginuma 2005]
- (4S)-3-[5-(4-fluorophenyl)-1,5-dioxopentyl]-4-phenyl-2-oxazolidinone + NADPH + H+ -> (4S)-3-[(5S)-5-(4-fluorophenyl)-5-hydroxypentanoyl]-4-phenyl-1,3-oxazolidin-2-one + NADP+ (99.1% conversion); Lentilactobacillus kefiri [Zhang 2021]
- 13,14-dihydro-15-ketoprostaglandin F2alpha + NADPH -> 13,14-dihydroprostaglandin F2alpha + NADP+; Rattus norvegicus, Oryctolagus cuniculus [Okita 1996]
- 4-benzoylpyridine + NADPH + H+ -> S-(-)-phenylpyridin-4-yl-methynol + NADP+ (stereoselective reduction); Sus scrofa [Oginuma 2005]
- 4-methylnitrosamino-1-(3-pyridyl)-1-butanone + NADPH + H+ <=> 4-methylnitrosamino-1-(3-pyridyl)-1-butanol + NADP+ (i.e. NNK, genotoxic compound from tobacco smoke, isozyme 11beta-HSD1, carbonyl reductase activity, EC 1.1.1.184); Homo sapiens [Maser 2006b]
- 4-nitrobenzaldehyde + NADPH + H+ -> 4-nitrobenzylalcohol + NADP+; Candida parapsilosis, Candida parapsilosis ATCC 7330, Homo sapiens [Sudhakara 2017, Kandeel 2019]
- 4-oxonon-2-enal + NADPH + H+ -> 1-hydroxynon-2-en-4-one + NADP+ (metabolic inactivation of the lipid peroxidation product, pathway overview); Homo sapiens [Maser 2006a]
- 4-oxonon-2-enal + NADPH + H+ -> 4-hydroxynon-2-enal + NADP+ (metabolic inactivation of the lipid peroxidation product, pathway overview); Homo sapiens [Maser 2006a]
- 4-oxonon-2-enal + NADPH + H+ -> 4-oxononanal + NADP+ (metabolic inactivation of the lipid peroxidation product, pathway overview); Homo sapiens [Maser 2006a]
- all-trans retinal + NADPH + H+ -> all-trans retinol + NADP+; Sus scrofa [Oginuma 2005]
- cortisol + NADPH + H+ -> 20beta-dihydrocortisol + NADP+; Equus caballus, Homo sapiens, Mus musculus [Morgan 2017]
- daunorubicin + NADPH + H+ -> daunorubicinol + NADP+ (reduction of the anthracycline C13 carbonyl results in a 13-hydroxy metabolite that elicits potent cardiotoxic effects while possessing significantly reduced anticancer properties); Homo sapiens [Slupe 2005]
- doxorubicin + NADPH + H+ -> doxorubicinol + NADP+ (reduction of the anthracycline C13 carbonyl results in a 13-hydroxy metabolite that elicits potent cardiotoxic effects while possessing significantly reduced anticancer properties); Homo sapiens [Slupe 2005]
- ethyl 4-chloro-3-oxobutanoate + NADPH + H+ -> ethyl (S)-4-chloro-3-hydroxybutanoate + NADP+; Starmerella magnoliae, Starmerella magnoliae AKU4643 [Suwa 2012]
- ethyl 4-chloroacetoacetate + NADPH + H+ => ethyl (S)-4-chloro-3-hydroxybutanoate + NADP+ (enantioselective reduction); Kluyveromyces lactis [Yamamoto 2002]
- glutathione-4-oxonon-2-enal + NADPH + H+ -> glutathione-4-hydroxynon-2-enal + NADP+ (metabolic inactivation of the lipid peroxidation product, pathway overview); Homo sapiens [Maser 2006a]
- menadione + NADPH + H+ -> ? (reduction of the anthracycline C13 carbonyl results in a 13-hydroxy metabolite that elicits potent cardiotoxic effects while possessing significantly reduced anticancer properties); Homo sapiens [Slupe 2005]
- mitroxantrone + NADPH + H+ -> ? (reduction of the anthracycline C13 carbonyl results in a 13-hydroxy metabolite that elicits potent cardiotoxic effects while possessing significantly reduced anticancer properties); Homo sapiens [Slupe 2005]
- N,N-dimethyl-3-keto-3-(2-thienyl)-1-keto propanamine + NADPH + H+ -> (S)-3-(dimethylamino)-1-(2-thienyl)-1-propanol + NADP+ (mutant enzyme A89N/F154Y with yield of 91.2% and S-enantiomeric excess of 99.9%); Rhodotorula toruloides [Wang 2018]
- naphthazarin + NADPH + H+ -> ? (reduction of the anthracycline C13 carbonyl results in a 13-hydroxy metabolite that elicits potent cardiotoxic effects while possessing significantly reduced anticancer properties); Homo sapiens [Slupe 2005]
- oracin + NADPH + H+ <=> dihydrooracin + NADP+ (a cytostatic drug, isozyme 11beta-HSD1, carbonyl reductase activity, EC 1.1.1.184, stereochemical ratio of 3:1 for R:S enantiomers of the pro-chiral carbonyl centre of oracin, inactivation of the anti-cancer drug); Homo sapiens [Maser 2006b]
- prostaglandin E2 + NADPH -> prostaglandin F2alpha + NADP+; Rattus norvegicus, Oryctolagus cuniculus [Okita 1996]

Substrates and products:
- CBR1 3'-untranslated region polymorphism 1096G-A in DNA samples from whites, and livers with homozygous G/G genotypes show a trend toward higher CBR1 mRNA levels compared with samples with heterozygous G/A genotypes. CBR1 1096G-A genotype status is associated with CBR1 protein levels; Homo sapiens [Gonzalez-Covarrubias 2009]
- NADH also acts as cofactor; Cavia porcellus, Sus scrofa, Mus musculus [Nakayama 1982, Matsuura 1988, Oritani 1992, Nakayama 1986]
- NADH only acts as cofactor for enzyme form CR1; Gallus gallus [Nishinaka 1993]
- NADPH can only partially replace NADH as coenzyme; Candida parapsilosis [Peters 1993]
- asymmetric reduction, anti- and syndiastereoselective reactions, overview, identification of products; Kluyveromyces marxianus [Cha 2002]
- broad substrate specificity, overview; Sporidiobolus salmonicolor [Zhu 2006c]
- carbonyl reductase oxidizes the hydroxyl group of 3-glutathionyl-4-hydroxynonanal in its hemiacetal form, with the formation of the corresponding 3-glutathionyl nonanoic-delta-lactone. The enzyme is practically inactive toward trans-4-hydroxy-2-nonenal, buthionine sulfoximine, N-acetylcysteine; Homo sapiens [Moschini 2015]
- catalyzes pro-S stereoselective hydrogen transfer from NADPH; Sus scrofa [Schieber 1992]
- enzyme is a reductase no dehydrogenase, no activity with phenylglyoxal, 2,4-pentanedione, ethyl 3-oxobutanoate, or methyl 3-oxobutanoate, no activity with nitrobenzaldehydes, xylose, isatin, acetone, acetophenone, propionaldehyde, and pyridine 3-aldehyde, enzyme might be an alpha-subunit of the fatty acid synthase due to amino acid sequence identity, but does not show fatty acid synthase activity; Kluyveromyces lactis [Yamamoto 2002]
- enzyme is able to reduce both aldehydes and ketones; Komagataella pastoris, Komagataella pastoris GS115 [Li 2013]
- enzyme is highly stereospecific, broad range substrate specificity; Rhodotorula glutinis [Kizaki 2005]
- enzyme shows highly restricted substrate specificity, overview; Cylindrocarpon sclerotigenum [Saratani 2003]
- gene contains the conserved catalytic tetrad D-Y-K-H (Asp53, Tyr58, Lys84, and His117) and putative cofactor binding sites at Asp53, Ser147, Asn148, Gln169, Glu249, and Asn254; Thermotoga maritima, Thermotoga maritima DSM 3109, Thermotoga maritima MSB8 / DSM 3109 / ATCC 43589 [Ma 2013]
- high enantioselectivity and broad substrate specificity, overview; Saccharomyces cerevisiae [Ema 2006]
- inactive towards menadione; Homo sapiens [El-Hawari 2009]
- low reverse direction only detected with cyclohexanol; Cavia porcellus [Nakayama 1982]
- no activity for methyl-3-oxobutanoate and simple ketones and aldehydes such as benzaldehyde and acrolein. No substrate: pyridine-4-aldehyde, ethyl 4,4,4-trifluoro-3-oxobutanoate, pyridine-3-aldehyde or p-nitrobenzaldehyde; Scheffersomyces stipitis [Ye 2009b]
- no activity with 1-hydroxynon-2-en-4-one and 4-hydroxynon-2-enal; Homo sapiens [Doorn 2004]
- no activity with 5alpha-androstane-3alpha-ol-17-one; Cricetulus griseus, Homo sapiens, Rattus norvegicus [Miura 2009b]
- no activity with 5beta-pregnan-3alpha-ol-20-one; Rattus norvegicus [Miura 2009b]
- no activity with NADH; Rattus norvegicus, Oryctolagus cuniculus [Iwata 1990, Imamura 1999]
- no doxorubicin or menadione reduction is catalyzed by CBR3; Homo sapiens [Kassner 2008]
- no reaction with 2-chloroacetophenone plus NADH or 2-hydroxyacetophenone plus NADH; Candida parapsilosis, Candida parapsilosis ATCC 7330 [Sudhakara 2017]
- ordered bi bi mechanism; Cavia porcellus [Matsuura 1988]
- overview; Homo sapiens, Cavia porcellus, Rattus norvegicus, Sus scrofa, Mus musculus [Wermuth 1981, Nakayama 1982, Iwata 1990, Oritani 1992, Usui 1984, Nakayama 1986, Forrest 2000]
- reduces ethyl 4-chloro-3-oxobutanoate selectively to S-product; Starmerella magnoliae [Yasohara 2000]
- reduction of alpha-diketones is regio- and stereospecific producing the corresponding 2R-hydroxy-ketone; Gluconobacter oxydans, Gluconobacter oxydans 621H [Schweiger 2010]
- reduction of alpha-diketones is regio- and stereospecific producing the corresponding 2S-hydroxy-ketone; Gluconobacter oxydans, Gluconobacter oxydans 621H [Schweiger 2010]
- single nucleotide polymorphism V88I and P131S mutations exhibit a 20 to 40% decrease in catalytic efficiency (kcat/Km) compared with that for the wild-type enzyme; Homo sapiens [Bains 2009]
- specificity of various enzyme forms; Rattus norvegicus, Cavia porcellus [Iwata 1990, Usui 1984]
- stereospecific enzyme, substrate binding mechanism, active site cleft; Drosophila melanogaster [Sgraja 2004]
- strong activities are observed toward linear aldehydes, such as 1-heptanal, valeraldehyde and 1-octanal, but no activity toward 5-hydroxymethylfurfural, propionaldehyde, D-alanine, L-alanine,D-lactate, L-lactate or pyruvate. Enzyme does not exhibit NADP+-dependent oxidative activity toward corresponding alcohol analogs, including 1-hexanol, 1-heptanol, isoamyl alcohol, isobutanol, 1-octanol and 2-propanol; Kluyveromyces marxianus, Kluyveromyces marxianus DMB1 [Akita 2015]
- strong activities are observed toward linear aldehydes, such as 1-heptanal, valeraldehyde and 1-octanal, but no activity toward HMF, propionaldehyde, D-alanine, L-alanine,D-lactate, L-lactate or pyruvate. Enzyme does not exhibit NADP+-dependent oxidative activity toward corresponding alcohol analogs, including 1-hexanol, 1-heptanol, isoamyl alcohol, isobutanol, 1-octanol and 2-propanol; Kluyveromyces marxianus, Kluyveromyces marxianus DMB1 [Akita 2015]
- substrate specificities of the 3 isozymes, overview, no activity with 5alpha-androstan-3beta-ol-17-one; Cricetulus griseus [Terada 2003]
- substrate specificity; Oryctolagus cuniculus [Imamura 2003]
- substrate specificity, detailed overview, the enzyme shows anti-Prelog enantioselectivity, the enzyme catalyzes the reduction of a series of ketones, alpha- and beta-ketoesters, synthesis of several chiral alcohol intermediates of pharmaceutical importance; Starmerella magnoliae [Zhu 2006a]
- substrate specificity, no activity with 3-nitroacetophenone and 4-acetylpyridine, catalytic activity of the recombinant enzyme is similar to the native enzyme; Sus scrofa [Shimada 2003]
- substrate specificity, overview; Sus scrofa [Usami 2003]
- the enzyme catalyses the NADPH-linked reduction of a variety of carbonyl compounds to their secondary alcohols; Sus scrofa [Aoki 2006]
- the enzyme catalyses the oxidation of various secondary and cyclic alcohols to the corresponding ketones and the reverse reaction. No primary alcohols are oxidized. 1,3-Butandiol, glycerol, methanol, ethanol, 1,2-ethandiol, 1-propanol, 1-amino-2-propanol, 1-butanol, 1-pentanol, 1-hexanol and benzylalcohol are not oxidized nor are the respective aldehydes or ketones reduced; Methanobacterium palustre, Methanobacterium palustre DSM 3108 [Bleicher 1991]
- the enzyme is active with steroids and prostaglandins; Homo sapiens [Maser 2006a]
- the enzyme performs enantioselective reductions of sterically bulky aryl alkyl ketones, overview; Sporidiobolus salmonicolor [Zhu 2006b]
- the enzyme shows pluripotent substrate specificity being active as 11beta-hydroxysteroid dehydrogenase, EC 1.1.1.146, and carbonyl reductase, EC 1.1.1.184; Homo sapiens [Maser 2006b]
- the presence of the glutathionyl moiety in the substrates appears as a necessary requirement for the susceptibility by hCBR1. The corresponding alkanals and alkenals, and the cysteinyl and gamma-glutamyl-cysteinylalkanals adducts are either ineffective or very poorly active as CBR1 substrates; Homo sapiens [Rotondo 2016]
- the recombinant enzyme exhibits a restricted substrate spectrum towards various ketones, and the highest activity is observed with dihydroxyacetone, while hydroxyacetone is reduced with only 0.2% of the activity achieved with dihydroxyacetone, among aliphatic and aromatic ketones and aldehydes. The enzyme proves to be very selective in the reduction of different alpha- and beta-keto esters. Several compounds are converted to the corresponding hydroxy ester in high enantiomeric excess at high conversion rates. Diketones are also accepted by the enzyme. Highest activities are obtained with alpha,beta-diketones carrying the two ketogroups near the end of the aliphatic chain. No or poor activity with 2,5-hexandione, 2-cyclohexen-1-one, cyclohexanone, 2-methylcyclohexanone, 2-pentanone, 4-phenyl-2-butanone, cyclopropyl methyl ketone, trans-3-nonen-2-one, 2-butanone, 2-methyl-2-cyclopenten-1-one, and beta-ionone. The enantioselectivity of the enzyme reaction is highly increased at lower temperatures, overview; Neurospora crassa, Neurospora crassa DSM 894 [Richter 2011]
- the recombinant enzyme exhibits broad substrate specificity towards various keto esters, ketones and aldehydes, detailed overview; Thermotoga maritima, Thermotoga maritima DSM 3109, Thermotoga maritima MSB8 / DSM 3109 / ATCC 43589 [Ma 2013]
- the reduction of aldehydes is cofactor (NADPH) specific unlike the alpha-ketoesters which show dual specificity i.e. both NADH and NADPH; Candida parapsilosis, Candida parapsilosis ATCC 7330 [Aggarwal 2018]
- uses only S-enantiomers of methyl-3-hydroxybutanoate, 2-butanol, phenylethanol; Candida parapsilosis [Peters 1993]
- very low activity with NADH; Candida macedoniensis [Kataoka 1992]
- (R)-1-phenyl-1,2-ethanediol + NADH + H+ <=> 2-hydroxyacetophenone + NAD+; Candida parapsilosis CCTCC M203011 [Zhang 2016]
- (R)-2-butanol + NADP+ -> 2-butanone + NADPH + H+; Methanobacterium palustre, Methanobacterium palustre DSM 3108 [Bleicher 1991]
- (S)-2-butanol + NADP+ -> 2-butanone + NADPH + H+; Methanobacterium palustre, Methanobacterium palustre DSM 3108 [Bleicher 1991]
- 1,2-naphthoquinone + NADPH + H+ -> ? + NADP+; Homo sapiens [Hartmanova 2013]
- 1,4-benzoquinone + NADPH -> ?; Oryctolagus cuniculus [Imamura 2000]
- 1,4-benzoquinone + NADPH -> ? + NADP+ (native and recombinant enzymes, low activity); Sus scrofa [Shimada 2003]
- 1,4-naphthoquinone + NADPH + H+ -> ?; Oryctolagus cuniculus [Imamura 2000]
- 1,4-naphthoquinone + NADPH + H+ -> ? + NADP+; Homo sapiens [Hartmanova 2013]
- 1,4-naphthoquinone + NADPH + H+ -> ? + NADP+ (native and recombinant enzymes, low activity); Sus scrofa [Shimada 2003]
- 1-(3-methyl-1,4-dioxidoquinoxalin-2-yl)ethanone + NADPH + H+ -> 1-(3-methyl-1,4-dioxidoquinoxalin-2-yl)ethanol + NADP+ (i.e. mequindox, synthetic quinoxaline derivative, inhibitory to several Gram-positive and Gram-negative bacteria); Sus scrofa [Tang 2012]
- 1-(3-methyl-1,4-dioxidoquinoxalin-2-yl)ethanone + NADPH + H+ -> 1-(3-methyl-1,4-dioxidoquinoxalin-2-yl)ethanol + NADP+ (i.e. mequindox, synthetic quinoxaline derivative, inhibitory to several Gram-positive and Gram-negative bactria); Gallus gallus [Tang 2012]
- 1-(3-methyl-4-oxidoquinoxalin-2-yl)ethanone + NADPH + H+ -> 1-(3-methyl-4-oxidoquinoxalin-2-yl)ethanol + NADP+; Sus scrofa, Gallus gallus [Tang 2012]
- 1-(3-nitrosophenyl)ethan-1-one + NADPH + H+ -> 1-(3-nitrosophenyl)ethan-1-ol + NADP+ (86% conversion after 24 h, 99% R-enantiomeric excess); Bacillus subtilis, Bacillus subtilis WB600 [Naeem 2018]
- 1-(4-chlorophenyl)ethan-1-one + NADPH + H+ -> 1-(4-chlorophenyl)ethan-1-ol + NADP+ (41% conversion after 24 h, 99% S-enantiomeric excess); Bacillus subtilis, Bacillus subtilis WB600 [Naeem 2018]
- 1-(4-chlorophenyl)ethanone + NADPH + H+ -> (S)-1-(4-chlorophenyl)ethanol + NADP+ (product: 86% conversion, 99% enantiomeric excess); Komagataella pastoris, Komagataella pastoris GS115 [Li 2013]
- 1-(4-nitrosophenyl)ethan-1-one + NADPH + H+ -> 1-(4-nitrosophenyl)ethan-1-ol + NADP+ (30% conversion after 24 h, 73% S-enantiomeric excess); Bacillus subtilis, Bacillus subtilis WB600 [Naeem 2018]
- 1-acetonaphthone + NADPH -> ? + NADP+; Geotrichum candidum, Geotrichum candidum NCIM 980 [Bhattacharyya 2008]
- 1-acetonaphtone + NADPH + H+ -> ? + NADP+; Candida viswanathii, Candida viswanathii MTCC 5158 [Kansal 2009]
- 1-adamantyl methyl ketone + NADPH + H+ -> 1-adamantyl methyl alcohol + NADP+ (reduction of the sterically bulky ketone to the corresponding alcohol with excellent optical purity); Sporidiobolus salmonicolor [Zhu 2006c]
- 1-butanal + NADPH + H+ -> 1-butanol + NADP+; Candida parapsilosis [Aggarwal 2018]
- 1-butanal + NADPH -> 1-butanol + NADP+; Sus scrofa [Oritani 1992]
- 1-heptanal + NADPH -> 1-heptanol + NADP+; Sus scrofa [Oritani 1992]
- 1-hexanal + NADPH -> 1-hexanol + NADP+; Sus scrofa [Oritani 1992]
- 1-indanone + NADPH -> 1-indanol + NADP+; Sus scrofa [Oritani 1992]
- 1-methylisatin + NADPH -> ?; Candida macedoniensis [Kataoka 1992]
- 1-nonanal + NADPH -> 1-nonanol + NADP+; Sus scrofa [Oritani 1992]
- 1-pentanal + NADPH -> 1-pentanol + NADP+; Sus scrofa [Oritani 1992]
- 1-phenyl-1,2-propandione + NADPH + H+ -> (R)-1-phenyl-2-hydroxy-1-propanone + NADP+; Gluconobacter oxydans, Gluconobacter oxydans 621H [Schweiger 2010]
- 1-phenyl-1,2-propandione + NADPH + H+ -> (S)-1-phenyl-2-hydroxy-1-propanone + NADP+; Gluconobacter oxydans, Gluconobacter oxydans 621H [Schweiger 2010]
- 1-phenyl-1,2-propanedione + NADPH -> ? + NADP+ (recombinant enzyme); Sus scrofa [Usami 2003]
- 1-phenylethan-1-one + NADPH + H+ -> 1-phenylethan-1-ol + NADP+ (75% conversion after 24 h, 99% S-enantiomeric excess); Bacillus subtilis, Bacillus subtilis WB600 [Naeem 2018]
- 1-phenylethanone + NADPH + H+ -> (S)-1-phenylethanol + NADP+ (product: 60% conversion, 99% enantiomeric excess); Komagataella pastoris, Komagataella pastoris GS115 [Li 2013]
- 1-phenylisatin + NADPH -> ? + NADP+; Sus scrofa [Tanaka 2008]
- 1-phenylisatin + NADPH -> ? + NADP+ (high activity, recombinant enzyme); Sus scrofa [Usami 2003]
- 1-phenylisatin + NADPH <=> ? + NADP+; Canis lupus familiaris [Endo 2007]
- 1-propanal + NADPH -> 1-propanol + NADP+; Sus scrofa [Oritani 1992]
- 13-deoxydoxorubicin + NADPH + H+ -> ? (an anthracyclin, formation of a 13-hydroxy-anthracyclin); Homo sapiens [Slupe 2005]
- 16-ketoestrone + NADPH <=> ? + NADP+; Canis lupus familiaris [Endo 2007]
- 16-ketoestrone + NADPH <=> ? + NADP+ (recombinant enzyme); Sus scrofa [Usami 2003]

References:
[Okita 1996] Okita, R.T.; Okita, J.R. Prostaglandin-metabolizing enzymes during pregnancy: characterization of NAD+-dependent prostaglandin dehydrogenase, carbonyl reductase, and cytochrome P450-dependent prostaglandin omega-hydroxylase (1996), CRC Crit. Rev. Biochem., 31, 101-126.
[Wermuth 1981] Wermuth, B. Purification and properties of an NADPH-dependent carbonyl reductase from human brain. Relationship to prostaglandin 9-ketoreductase and xenobiotic ketone reductase (1981), J. Biol. Chem., 256, 1206-1213.
[Nakayama 1982] Nakayama, T.; Hara, A.; Sawada, H. Purification and characterization of a novel pyrazole-sensitive carbonyl reductase in guinea pig lung (1982), Arch. Biochem. Biophys., 217, 564-573.
[Iwata 1990] Iwata, N.; Inazu, N.; Takeo, S.; Satoh, T. Carbonyl reductases from rat testis and vas deferens. Purification, properties and localization (1990), Eur. J. Biochem., 193, 75-81.
[Matsuura 1988] Matsuura, K.; Nakayama, T.; Nakagawa, M.; Hara, A.; Sawada, H. Kinetic mechanism of pulmonary carbonyl reductase (1988), Biochem. J., 252, 17-22.
[Bohren 1987b] Bohren, K.M.; von Wartburg, J.P.; Wermuth, B. Kinetics of carbonyl reductase from human brain (1987), Biochem. J., 244, 165-171.
[Oritani 1992] Oritani, H.; Deyashiki, Y.; Nakayama, T.; Hara, A.; Sawada, H.; Matsuura, K.; Bunai, Y.; Ohya, I. Purification and characterization of pig lung carbonyl reductase (1992), Arch. Biochem. Biophys., 292, 539-547.
[Usui 1984] Usui, S.; Hara, A.; Nakayama, T.; Sawada, H. Purification and characterization of two forms of microsomal carbonyl reductase in guinea pig liver (1984), Biochem. J., 223, 697-705.
[Nakayama 1986] Nakayama, T.; Yashiro, K.; Inoue, Y.; Matsuura, K.; Ichikawa, H.; Hara, A.; Sawada, H. Characterization of pulmonary carbonyl reductase of mouse and guinea pig (1986), Biochim. Biophys. Acta, 882, 220-227.
[Nishinaka 1993] Nishinaka, T.; Kinoshita, Y.; Terada, N.; Terada, T.; Mizoguchi, T.; Nishihara, T. Characterization of multiple forms of carbonyl reductase from chicken liver (1993), Enzyme, 46, 221-228.
[Kataoka 1992] Kataoka, M.; Doi, Y.; Sim, T.S.; Shimizu, S.; Yamada, H. A novel NADPH-dependent carbonyl reductase of Candida macedoniensis: purification and characterization (1992), Arch. Biochem. Biophys., 294, 469-474.
[Imamura 1999] Imamura, Y.; Migita, T.; Otagiri, M.; Choshi, T.; Hibino, S. Purification and catalytic properties of a tetrameric carbonyl reductase from rabbit heart (1999), J. Biochem., 125, 41-47.
[Imamura 2000] Imamura, Y.; Migita, T.; Uriu, Y.; Otagiri, M.; Okawara, T. Inhibitory effects of flavonoids on rabbit heart carbonyl reductase (2000), J. Biochem., 127, 653-658.
[Peters 1993] Peters, J.; Minuth, T.; Kula, M.R. A novel NADH-dependent carbonyl reductase with an extremely broad substrate range from Candida parapsilosis: purification and characterization (1993), Enzyme Microb. Technol., 15, 950-958.
[Yasohara 2000] Yasohara, Y.; Kizaki, N.; Hasegawa, J.; Wada, M.; Kataoka, M.; Shimizu, S. Molecular cloning and overexpression of the gene encoding an NADPH-dependent carbonyl reductase from Candida magnoliae, involved in stereoselective reduction of ethyl 4-chloro-3-oxobutanoate (2000), Biosci. Biotechnol. Biochem., 64, 1430-1436.
[Forrest 2000] Forrest, G.L.; Gonzalez, B. Carbonyl reductase (2000), Chem. Biol. Interact., 129, 21-40.
[Schieber 1992] Schieber, A.; Frank, R.W.; Ghisla, S. Purification and properties of prostaglandin 9-ketoreductase from pig and human kidney. Identity with human carbonyl reductase (1992), Eur. J. Biochem., 206, 491-502.
[Doorn 2004] Doorn, J.A.; Maser, E.; Blum, A.; Claffey, D.J.; Petersen, D.R. Human carbonyl reductase catalyzes reduction of 4-oxonon-2-enal (2004), Biochemistry, 43, 13106-13114.
[Yamamoto 2002] Yamamoto, H.; Kimoto, N.; Matsuyama, A.; Kobayashi, Y. Purification and properties of a carbonyl reductase useful for production of ethyl (S)-4-chloro-3-hydroxybutanoate from Kluyveromyces lactis (2002), Biosci. Biotechnol. Biochem., 66, 1775-1778.
[Saratani 2003] Saratani, Y.; Uheda, E.; Yamamoto, H.; Nishimura, A.; Yoshizako, F. Purification and properties of a carbonyl reductase involved in stereoselective reduction of ethyl 4-chloro-3-oxobutanoate from Cylindrocarpon sclerotigenum IFO 31855 (2003), Biosci. Biotechnol. Biochem., 67, 1417-1420.
[Kizaki 2005] Kizaki, N.; Sawa, I.; Yano, M.; Yasohara, Y.; Hasegawa, J. Purification and characterization of a yeast carbonyl reductase for synthesis of optically active (R)-styrene oxide derivatives (2005), Biosci. Biotechnol. Biochem., 69, 79-86.
[Cha 2002] Cha, J.H.; Pae, A.N.; Choi, K.I.; Cho, Y.S.; Kim, W.H.; Han, Y.S.; Yun, H.C.; Lee, J.; Koh, H.Y.; Lee, E. Stereochemical control in diastereoselective reduction of alpha-substituted-beta-ketoesters using a reductase purified from Kluyveromyces marxianus (2002), Biotechnol. Lett., 24, 1695-1698.
[Usami 2003] Usami, N.; Ishikura, S.; Abe, H.; Nagano, M.; Uebuchi, M.; Kuniyasu, A.; Otagiri, M.; Nakayama, H.; Imamura, Y.; Hara, A. Cloning, expression and tissue distribution of a tetrameric form of pig carbonyl reductase (2003), Chem. Biol. Interact., 143-144, 353-361.
[Terada 2003] Terada, T.; Sugihara, Y.; Nakamura, K.; Mizobuchi, H.; Maeda, M. Further characterization of chinese hamster carbonyl reductases (CHCRs) (2003), Chem. Biol. Interact., 143-144, 373-381.
[Imamura 2003] Imamura, Y.; Koga, T.; Shimada, H.; Otagiri, M. Inactivation of rabbit liver carbonyl reductase by phenylglyoxal and 2,3,4-trinitrobenzenesulfonate sodium (2003), J. Enzyme Inhib. Med. Chem., 18, 35-39.
[Sgraja 2004] Sgraja, T.; Ulschmid, J.; Becker, K.; Schneuwly, S.; Klebe, G.; Reuter, K.; Heine, A. Structural insights into the neuroprotective-acting carbonyl reductase Sniffer of Drosophila melanogaster (2004), J. Mol. Biol., 342, 1613-1624.
[Shimada 2003] Shimada, H.; Fujiki, S.; Oginuma, M.; Asakawa, M.; Okawara, T.; Kato, K.; Yamamura, S.; Akita, H.; Hara, A.; Imamura, Y. Stereoselective reduction of 4-benzoylpyridine by recombinant pig heart carbonyl reductase (2003), J. Mol. Catal. B, 23, 29-35.
[Aoki 2006] Aoki, K.; Tanaka, N.; Ishikura, S.; Araki, N.; Imamura, Y.; Hara, A.; Nakamura, K.T. Crystallization and preliminary X-ray crystallographic studies of pig heart carbonyl reductase (2006), Acta Crystallogr. Sect. F, 62, 1037-1040.
[Maser 2006a] Maser, E. Neuroprotective role for carbonyl reductase? (2006), Biochem. Biophys. Res. Commun., 340, 1019-1022.
[Takenaka 2005] Takenaka, K.; Ogawa, E.; Oyanagi, H.; Wada, H.; Tanaka, F. Carbonyl reductase expression and its clinical significance in non-small-cell lung cancer (2005), Cancer Epidemiol. Biomarkers Prev., 14, 1972-1975.
[Slupe 2005] Slupe, A.; Williams, B.; Larson, C.; Lee, L.M.; Primbs, T.; Bruesch, A.J.; Bjorklund, C.; Warner, D.L.; Peloquin, J.; Shadle, S.E.; Gambliel, H.A.; Cusack, B.J.; Olson, R.D.; Charlier, H.A. Reduction of 13-deoxydoxorubicin and daunorubicinol anthraquinones by human carbonyl reductase (2005), Cardiovasc. Toxicol., 5, 365-376.
[Oginuma 2005] Oginuma, M.; Shimada, H.; Imamura, Y. Involvement of carbonyl reductase in superoxide formation through redox cycling of adrenochrome and 9,10-phenanthrenequinone in pig heart (2005), Chem. Biol. Interact., 155, 148-154.
[Kamitori 2005] Kamitori, S.; Iguchi, A.; Ohtaki, A.; Yamada, M.; Kita, K. X-ray structures of NADPH-dependent carbonyl reductase from Sporobolomyces salmonicolor provide insights into stereoselective reductions of carbonyl compounds (2005), J. Mol. Biol., 352, 551-558.
[Zhu 2006a] Zhu, D.; Yang, Y.; Hua, L. Stereoselective enzymatic synthesis of chiral alcohols with the use of a carbonyl reductase from Candida magnoliae with anti-Prelog enantioselectivity (2006), J. Org. Chem., 71, 4202-4205.
[Zhu 2006b] Zhu, D.; Hua, L. Enantioselective enzymatic reductions of sterically bulky aryl alkyl ketones catalyzed by a NADPH-dependent carbonyl reductase (2006), J. Org. Chem., 71, 9484-9486.
[Maser 2006b] Maser, E.; Wsol, V.; Martin, H.J. 11beta-Hydroxysteroid dehydrogenase type 1: purification from human liver and characterization as carbonyl reductase of xenobiotics (2006), Mol. Cell. Endocrinol., 248, 34-37.
[Zhu 2006c] Zhu, D.; Yang, Y.; Buynak, J.D.; Hua, L. Stereoselective ketone reduction by a carbonyl reductase from Sporobolomyces salmonicolor. Substrate specificity, enantioselectivity and enzyme-substrate docking studies (2006), Org. Biomol. Chem., 4, 2690-2695.
[Ema 2006] Ema, T.; Yagasaki, H.; Okita, N.; Takeda, M.; Sakai, T. Asymmetric reduction of ketones using recombinant E. coli cells that produce a versatile carbonyl reductase with high enantioselectivity and broad substrate specificity (2006), Tetrahedron, 62, 6143-6149.
[Endo 2007] Endo, S.; Matsunaga, T.; Nagano, M.; Abe, H.; Ishikura, S.; Imamura, Y.; Hara, A. Characterization of an oligomeric carbonyl reductase of dog liver: its identity with peroxisomal tetrameric carbonyl reductase (2007), Biol. Pharm. Bull., 30, 1787-1791.
[Bhattacharyya 2008] Bhattacharyya, M.S.; Singh, A.; Banerjee, U.C. Production of carbonyl reductase by Geotrichum candidum in a laboratory scale bioreactor (2008), Biores. Technol., 99, 8765-8770.
[Tanaka 2008] Tanaka, N.; Aoki, K.; Ishikura, S.; Nagano, M.; Imamura, Y.; Hara, A.; Nakamura, K.T. Molecular basis for peroxisomal localization of tetrameric carbonyl reductase (2008), Structure, 16, 388-397.
[Kansal 2009] Kansal, H.; Banerjee, U.C. Enhancing the biocatalytic potential of carbonyl reductase of Candida viswanathii using aqueous-organic solvent system (2009), Biores. Technol., 100, 1041-1047.
[Miura 2009b] Miura, T.; Itoh, Y.; Takada, M.; Tsutsui, H.; Yukimura, T.; Nishinaka, T.; Terada, T. Investigation of the role of the amino acid residue at position 230 for catalysis in monomeric carbonyl reductase 3 (2009), Chem. Biol. Interact., 178, 211-214.
[El-Hawari 2009] El-Hawari, Y.; Favia, A.D.; Pilka, E.S.; Kisiela, M.; Oppermann, U.; Martin, H.J.; Maser, E. Analysis of the substrate-binding site of human carbonyl reductases CBR1 and CBR3 by site-directed mutagenesis (2009), Chem. Biol. Interact., 178, 234-241.
[Kassner 2008] Kassner, N.; Huse, K.; Martin, H.J.; Goedtel-Armbrust, U.; Metzger, A.; Meineke, I.; Brockmoeller, J.; Klein, K.; Zanger, U.M.; Maser, E.; Wojnowski, L. Carbonyl reductase 1 is a predominant doxorubicin reductase in the human liver (2008), Drug Metab. Dispos., 36, 2113-2120.
[Bains 2009] Bains, O.S.; Karkling, M.J.; Grigliatti, T.A.; Reid, R.E.; Riggs, K.W. Two nonsynonymous single nucleotide polymorphisms of human carbonyl reductase 1 demonstrate reduced in vitro metabolism of daunorubicin and doxorubicin (2009), Drug Metab. Dispos., 37, 1107-1114.
[Gonzalez-Covarrubias 2009] Gonzalez-Covarrubias, V.; Zhang, J.; Kalabus, J.L.; Relling, M.V.; Blanco, J.G. Pharmacogenetics of human carbonyl reductase 1 (CBR1) in livers from black and white donors (2009), Drug Metab. Dispos., 37, 400-407.
[Ye 2009b] Ye, Q.; Yan, M.; Yao, Z.; Xu, L.; Cao, H.; Li, Z.; Chen, Y.; Li, S.; Bai, J.; Xiong, J.; Ying, H.; Ouyang, P. A new member of the short-chain dehydrogenases/reductases superfamily: purification, characterization and substrate specificity of a recombinant carbonyl reductase from Pichia stipitis (2009), Biores. Technol., 100, 6022-6027.
[Suwa 2012] Suwa, Y.; Ohtsuka, J.; Miyakawa, T.; Imai, F.L.; Okai, M.; Sawano, Y.; Yasohara, Y.; Kataoka, M.; Shimizu, S.; Tanokura, M. Expression, purification, crystallization and preliminary X-ray analysis of carbonyl reductase S1 from Candida magnoliae (2012), Acta Crystallogr. Sect. F, 68, 540-542.
[Ma 2013] Ma, Y.H.; Lv, D.Q.; Zhou, S.; Lai, D.Y.; Chen, Z.M. Characterization of an aldo-keto reductase from Thermotoga maritima with high thermostability and a broad substrate spectrum (2013), Biotechnol. Lett., 35, 757-762.
[Richter 2011] Richter, N.; Hummel, W. Biochemical characterisation of a NADPH-dependent carbonyl reductase from Neurospora crassa reducing alpha- and beta-keto esters (2011), Enzyme Microb. Technol., 48, 472-479.
[Schweiger 2010] Schweiger, P.; Gross, H.; Deppenmeier, U. Characterization of two aldo-keto reductases from Gluconobacter oxydans 621H capable of regio- and stereoselective alpha-ketocarbonyl reduction (2010), Appl. Microbiol. Biotechnol., 87, 1415-1426.
[Ni 2011] Ni, Y.; Li, C.X.; Ma, H.M.; Zhang, J.; Xu, J.H. Biocatalytic properties of a recombinant aldo-keto reductase with broad substrate spectrum and excellent stereoselectivity (2011), Appl. Microbiol. Biotechnol., 89, 1111-1118.
[Hartmanova 2013] Hartmanova, T.; Tambor, V.; Len?o, J.; Staab-Weijnitz, C.A.; Maser, E.; Wsol, V. S-nitrosoglutathione covalently modifies cysteine residues of human carbonyl reductase 1 and affects its activity (2013), Chem. Biol. Interact., 202, 136-145.
[Tang 2012] Tang, X.; Mu, P.; Wu, J.; Jiang, J.; Zhang, C.; Zheng, M.; Deng, Y. Carbonyl reduction of mequindox by chicken and porcine cytosol and cloned carbonyl reductase 1 (2012), Drug Metab. Dispos., 40, 788-795.
[Bleicher 1991] Bleicher, K.; Winter, J. Purification and properties of F420- and NADP(+)-dependent alcohol dehydrogenases of Methanogenium liminatans and Methanobacterium palustre, specific for secondary alcohols (1991), Eur. J. Biochem., 200, 43-51.
[Li 2013] Li, Z.; Liu, W.; Chen, X.; Jia, S.; Wu, Q.; Zhu, D.; Ma, Y. Highly enantioselective double reduction of phenylglyoxal to (R)-1-phenyl-1,2-ethanediol by one NADPH-dependent yeast carbonyl reductase with a broad substrate profile (2013), Tetrahedron, 69, 3561-3564.
[Akita 2015] Akita, H.; Watanabe, M.; Suzuki, T.; Nakashima, N.; Hoshino, T. Molecular cloning and characterization of two YGL039w genes encoding broad specificity NADPH-dependent aldehyde reductases from Kluyveromyces marxianus strain DMB1 (2015), FEMS Microbiol. Lett., 362, pii: fnv116.
[Moschini 2015] Moschini, R.; Peroni, E.; Rotondo, R.; Renzone, G.; Melck, D.; Cappiello, M.; Srebot, M.; Napolitano, E.; Motta, A.; Scaloni, A.; Mura, U.; Del-Corso, A. NADP(+)-dependent dehydrogenase activity of carbonyl reductase on glutathionylhydroxynonanal as a new pathway for hydroxynonenal detoxification (2015), Free Radic. Biol. Med., 83, 66-76.
[Rotondo 2016] Rotondo, R.; Moschini, R.; Renzone, G.; Tuccinardi, T.; Balestri, F.; Cappiello, M.; Scaloni, A.; Mura, U.; Del-Corso, A. Human carbonyl reductase 1 as efficient catalyst for the reduction of glutathionylated aldehydes derived from lipid peroxidation (2016), Free Radic. Biol. Med., 99, 323-332.
[Zhang 2016] Zhang, R.; Wang, L.; Xu, Y.; Liang, H.; Zhou, X.; Jiang, J.; Li, Y.; Xiao, R.; Ni, Y. In situ expression of (R)-carbonyl reductase rebalancing an asymmetric pathway improves stereoconversion efficiency of racemic mixture to (S)-phenyl-1,2-ethanediol in Candida parapsilosis CCTCC M203011 (2016), Microb. Cell Fact., 15, 143.
[Naeem 2018] Naeem, M.; Rehman, A.; Shen, B.; Ye, L.; Yu, H. Semi-rational engineering of carbonyl reductase YueD for efficient biosynthesis of halogenated alcohols with in situ cofactor regeneration (2018), Biochem. Eng. J., 137, 62-70 .
[Zhang 2021] Zhang, X.J.; Zhou, R.; Wu, D.; Tang, Y.Q.; Wang, M.Y.; Liu, Z.Q.; Zheng, Y.G. Efficient production of an ezetimibe intermediate using carbonyl reductase coupled with glucose dehydrogenase (2021), Biotechnol. Prog., 37, e3068 .
[Aggarwal 2018] Aggarwal, N.; Ananthathamula, R.; Karanam, V.; Doble, M.; Chadha, A. Understanding substrate specificity and enantioselectivity of carbonyl reductase from Candida parapsilosis ATCC 7330 (CpCR) Experimental and modeling studies (2018), Mol. Catal., 460, 40-45 .
[Sudhakara 2017] Sudhakara, S.; Chadha, A. A carbonyl reductase from Candida parapsilosis ATCC 7330 substrate selectivity and enantiospecificity (2017), Org. Biomol. Chem., 15, 4165-4171 .
[Wang 2018] Wang, X.; Lin, C.; Zhang, X.; Liu, Z.; Zheng, Y. Improvement of a newly cloned carbonyl reductase and its application to biosynthesize chiral intermediate of duloxetine (2018), Process Biochem., 70, 124-128 .
[Morgan 2017] Morgan, R.A.; Beck, K.R.; Nixon, M.; Homer, N.Z.M.; Crawford, A.A.; Melchers, D.; Houtman, R.; Meijer, O.C.; Stomby, A.; Anderson, A.J.; Upreti, R.; Stimson, R.H.; Olsson, T.; Michoel, T.; Cohain, A.; Ruusalepp, A.; Schadt, E.E.; Bjoerkegren, J.L.M.; Andrew, R.; Kenyon, C.J.; Hadoke, P.W.F.; Odermatt, A.; Keen, J. Carbonyl reductase 1 catalyzes 20beta-reduction of glucocorticoids, modulating receptor activation and metabolic complications of obesity (2017), Sci. Rep., 7, 10633 .
[Kandeel 2019] Kandeel, M.; Al-Taher, A.; Al-Nazawi, M.; Ohhashi, K. Substructural dynamics of the phase-I drug metabolizing enzyme, carbonyl reductase 1, in response to various substrate and inhibitor configurations (2019), Trop. J. Pharm. Res., 18, 1635-1641 .